Organism: Homo sapiens
Source: DisGeNet, disease

Members (115):
ABCC4, ABLIM1, ADARB2, AFF3, AGBL4, AKAP7, ANO4, APPL2, ATP1B1, BCAR3, BPIFA2, C19orf18, C5orf63, CADPS2, CCDC91, CD274, CDCP1, CDH13, CERS6, CFTR, CHCHD3, CHD1L, CHRM2, CHRNA5, CNR1, COLEC12, CSMD1, CSMD3, CSRNP3, CSRP3, CTNNA3, CXCL14, CYP2D6, DDX1, DNAH8, DOCK1, DRD2, DSCAM, EHHADH, EIPR1, ETV6, FAAH, FAM184A, FAM184B, FARP1, FHIT, FHOD3, FKBP15, FRMD4A, GBA3
GRIA4, GRIK2, GRM5, GRM7, HSPA12A, HYCC1, INSR, KLF12, LDLRAD3, LIMCH1, LRMDA, MACROD2, MKNK1, MPC1, MPP7, MSRA, MYO5C, MYO6, NME7, NPY, NRCAM, NRXN3, OPRD1, OPRM1, OR51E1, PACS1, PARVA, PATJ, PBX1, PCDH15, PDE1C, PIWIL1, PLA2R1, PMAIP1, POLR1D, PRKCE, PRKCH, PRPF4, QSOX1, RAD51B, RHBDD3, RTL6, SAMD4A, SEMA6D, SLC10A2, SLC22A3, SLC2A13, SLC45A2, SLC6A4, SLK
SPMIP5, SYNE1, TENM2, THSD4, TIAM2, TMPRSS7, TTC21B, WDR11, XKR4, XPO6, XYLT1, ZNF366, ZNF385D, ZNF606, ZNF804A

Category: Drug Use Disorders